NAD Metabolism in Plasmodium cynomolgi strain B
Subsystem of iAM_Pc455, a genome-scale metabolic model of Plasmodium cynomolgi strain B. It holds 3 reactions and 2 genes.
The model file names no subsystems; reactions are grouped by the subsystem or pathway that their identifiers have in BiGG, VMH, KEGG or MetaCyc, so a group may be only a fragment of its pathway.

1. NAD(P) transhydrogenase, EC 1.6.1.5, 1.6.1.2
   H+ [cytosol] + NADH [mitochondria] + NADP+ [mitochondria] ⇌ H+ [mitochondria] + NAD+ [mitochondria] + NADPH [mitochondria]
   Genes: PCYB_126180

2. Nicotinate-mononucleotide adenylyltransferase, EC 6.3.5.1
   ATP + Deamino-NAD+ + L-Glutamine + H2O → AMP + L-Glutamate + H+ + NAD+ + Diphosphate  (cytosol)
   Genes: PCYB_073430

3. NMN synthetase, EC 2.4.2.12
   H+ + Nicotinamide + 5-Phospho-alpha-D-ribose 1-diphosphate → NMN + Diphosphate  (cytosol)